Reconstruction and manual curation of the genome–scale metabolic networks of S
Genome–Scale Metabolic Networks Shed Light on the Carotenoid Biosynthesis Pathway in the Brown Algae Saccharina japonica and Cladosiphon okamuranus. Delphine Nègre, et al. Antioxidants (Basel). 2019 Nov;8(11):564. PMC6912245, F1

Reconstruction and manual curation of the genome–scale metabolic networks of S. japonica and C. okamuranus. In green, the reactions present initially in the GSMNs, in red those that were deleted, in brown those added, and in orange those to be checked.

Text mining of the figure suggests these Homo sapiens genes: CTSL, NLN, BCR, IGKV3D-20, TRA-TGC7-1
